H13 (MGI:MGI:95886)
GO-CAM causal activity model. Organism: Mus musculus.

Other statements:
- H13 (located in endoplasmic reticulum membrane) [PMID 12972007]
- H13 (located in endoplasmic reticulum) [PMID 12972007]